Pathway figure: The molecular mechanisms triggered by the interplay between SARS-CoV-2 S protein, ACE2, and integrin B1 receptors
Paper: SARS-CoV-2 Spike Protein and Long COVID—Part 2: Understanding the Impact of Spike Protein and Cellular Receptor Interactions on the Pathophysiology of Long COVID Syndrome. Bruno Pereira de Melo, et al. Viruses. 2025 May;17(5). PMC12115913, F2
Automatic matches of the figure's words to Homo sapiens gene names (unchecked): IL1B, ADAM17, TF, ACE2

Caption: Schematic overview of the molecular mechanisms triggered by the interplay between SARS-CoV-2 S protein, ACE2, and integrin β1 receptors. Binding of the SARS-CoV-2 S protein to ACE2 or integrin β1 receptors can disrupt the balance of the renin–angiotensin system (RAS) and activate the Ang II/AT1R axis. Activation of AT1R and viral infection itself can initiate several intracellular signaling pathways, including Ca2+ influx, activation of TMEM16F scramblase, and externalization of phosphatidylserine (PtdSer) to the outer cell membrane, ultimately leading to ADAM17 activation. The sheddase activity of ADAM17, in combination with AT1R-induced RAGE activation, may significantly contribute to the inflammatory process by activating inflammatory factors such as Notch and NF-kB proteins, which, in turn, promote the production of pro-inflammatory cytokines like TNF-α, IL-6, R-IL6, and IL-1β. Created in BioRender. de Melo, M.P. (2025) https://BioRender.com
